Kinase;Other
Organism: Homo sapiens
Source: Almen2009, classes

Members (15):
DDR1, DDR2, FLT1, FLT4, KDR, LTK, MET, MST1R, PKDCC, PTK7, RET, ROR1, ROR2, ROS1, TIE1